A KEGG ortholog group

[Functional classification]
KEGG Orthology (KO) > Brite Hierarchies > Protein families: signaling and cellular processes > Transporters
Transporters > ABC transporters, prokaryotic type > Saccharide, polyol, and lipid transporters > Arabinooligosaccharide transporter

This ortholog is arabinooligosaccharide transport system substrate-binding protein.
KEGG ortholog K25062
Symbol: abnE

[Cross-references]
COG: COG1653
TC: 3.A.1.1.57

[References]
Shulami S et al. The L-Arabinan utilization system of Geobacillus stearothermophilus. J Bacteriol 193:2838-50 (2011) doi:10.1128/JB.00222-11
